MNXR187379: reaction in the MetaNetX namespace

Reaction: 3 H(+) + 4 Reduced-ferredoxins + O2 + 2 3,5-dibromobenzene-1,2-diol = 4 Oxidized-ferredoxins + bromide + 3-bromo-5-(2,4-dibromo-6-hydroxyphenoxy)benzene-1,2-diol + 2 H2O
Mass and charge balanced.

The same reaction in each source database:
- ModelSEED rxn47307: O2 + 3 H+ + 4 Reduced-ferredoxins + 2 3,5-dibromobenzene-1,2-diol = 2 H2O + HBr + 4 Oxidized-ferredoxins + 3-bromo-5-(2,4-dibromo-6-hydroxyphenoxy)benzene-1,2-diol
